Regulon: uidR regulon
Organism: Escherichia coli str. K-12 substr. MG1655
Source: Abasy Atlas
Regulator gene: b1618, DNA-binding transcriptional repressor UidR

Repressed targets (4):
- uidB (b1616), glucuronide:H+ symporter: weak evidence
- uidR (b1618), UidR DNA-binding transcriptional repressor: strong evidence
- uidC (b1615), membrane-associated protein: weak evidence
- uidA (b1617), β-D-glucuronidase: weak evidence
